OptFlux repository model iCY1106: Biosynthesis of other secondary metabolites:Phenylpropanoid biosynthesis
Organism: an organism that the file does not name
3 reactions and 3 genes.

1. beta-glucosidase, EC 3.2.1.21
   H2O + 2-(beta-D-glucosyloxy)-cis-cinnamate => d-glucose + cis-2-coumaric acid  (cytoplasm)
   Genes: MA-162-149

2. no ec
   H+ + cis-2-coumaric acid => H2O + Coumarin  (cytoplasm)

3. shikimate O-hydroxycinnamoyltransferase, EC 2.3.1.133
   shikimate + p-Coumaroyl-CoA <=> CoA + 4-Coumaroylshikimate  (cytoplasm)
   Genes: (MA-101-470) or (MA-288-18)

Genes: MA-162-149, MA-101-470, MA-288-18